Candidate Homo sapiens genes, from OCR of the figure and alias matching: PAWR, NOS1, CALY, PPP1R1B, CAMK4, CREBBP, PPP1R18, CDK5, BCL11B, SET
Candidate Mus musculus genes, from OCR of the figure and alias matching: pcp, Pawr, Nos1, Caly, Gnaq, Gnas, Ppp1r1b, Camk4, Crebbp, Ppp1r18, Cdk5, Bcl11b, Set

Caption: Significantly enriched KEGG terms and IPA signaling. (A) KEGG term enrichment analysis of gene signatures altered by Bcl11b deletion highlighted the axon guidance, dopaminergic synapses, adrenergic, estrogen, cAMP, MAPK, insulin, oocytes, and glutamatergic signaling. (B) IPA signaling pathway highlights for dopamine DARPP-32 feedback cAMP signaling.
Paper: Postnatal Conditional Deletion of Bcl11b in Striatal Projection Neurons Mimics the Transcriptional Signature of Huntington’s Disease. Sicheng Song, et al. Biomedicines. 2022 Oct;10(10):2377. PMC9598565, F3
Pathway figure: Postnatal Conditional Deletion of Bcl11b in Striatal Projection Neurons Mimics the Transcriptional Signature of Huntington’s Disease
